Relations of Homo sapiens CAMK2G in Comparative Toxicogenomics Database, through Pathway Commons
This database curates links between chemicals and genes. Its gene-to-gene pairs are inferred by rule, often only because both genes are linked to the same chemical, so the cited papers may not show a direct effect.

CAMK2G changes the state of CASP3 [PMID 36207783].
CAMK2G controls expression of PPIF [PMID 36207783].
CAMK2G has its expression controlled by NOG [PMID 27188386].
CAMK2G has its state changed by ABCB1 [PMID 25728017, 28903495]; ALAD [PMID 16341691, 19515364, 20510440, 28903495, 30025905, 30081045]; ALDH1A1 [PMID 17431504, 27793605]; ALDH1A2 [PMID 10862743, 12547725, 16166285, 16368932, 16818722, 16982809 and 4 more]; ALDH1A3 [PMID 16207763, 16836633, 17431504, 17473173, 17526768, 18831967 and 1 more]; ALDH2 [PMID 28212632, 28903495]; AQP7 [PMID 11972053, 32406909]; AQP9 [PMID 11972053, 19341753, 32406909]; AS3MT [PMID 28537708, 32406909]; BACH1 [PMID 28903495, 36096218]; CTSL [PMID 23968587, 32406909]; CYP26A1 [PMID 17431504, 18059332]; CYP26B1 [PMID 17431504, 29379198]; GCLM [PMID 25728017, 28903495]; GSTO1 [PMID 16930657, 32406909]; GSTT1 [PMID 25728017, 28903495]; HCAR2 [PMID 16386710, 17431504]; HCAR3 [PMID 16386710, 17431504]; HECTD4 [PMID 28212632, 28903495]; HMOX1 [PMID 17431504, 21660147]; MT2A [PMID 22005883, 28903495]; MYL2 [PMID 28212632, 28903495]; PNP [PMID 12928150, 19248796, 32406909]; PPARG [PMID 17431504]; PTGDS [PMID 16386710, 17431504].
CAMK2G has its state changed by PTGS1 [PMID 16386710, 17431504]; RDH10 [PMID 16982809, 17431504]; SDR16C5 [PMID 17431504, 27793605]; SLC11A2 [PMID 25483413, 28903495]; SLC4A7 [PMID 17687451, 28903495]; SLCO1B1 [PMID 16479312, 32406909]; STIM1 [PMID 24953315, 28903495]; TRPC1 [PMID 24953315, 28903495]; VDR [PMID 19515364, 20692022, 23433214, 28903495].
CAMK2G is affected by 17beta-estradiol [PMID 14699072]; 2-methylcholine [PMID 21179406]; Arsenic Trioxide [PMID 20458559, 34091186]; FR900359 [PMID 37730182]; N(alpha)-methyl-L-tryptophan [PMID 31054353]; S-(1,2-dichlorovinyl)-L-cysteine [PMID 35811015]; Vitamin E [PMID 19244175]; aflatoxin B1 [PMID 27153756]; all-trans-retinoic acid [PMID 17431504, 23830798]; amphotericin B [PMID 28534445]; arsenite(3-) [PMID 32406909]; atrazine [PMID 22378314, 22982499]; cadmium dichloride [PMID 18560533]; caffeine [PMID 35688186]; cilnidipine [PMID 36207783]; cisplatin [PMID 27392435]; cobalt dichloride [PMID 19376846]; dorsomorphin [PMID 27188386]; doxorubicin [PMID 29803840]; gallic acid [PMID 34408198]; ivermectin [PMID 32959892]; lead(0) [PMID 28903495]; lipopolysaccharide [PMID 35811015]; methotrexate [PMID 21678067]; sodium arsenate [PMID 12727804].
CAMK2G is affected by sodium arsenite [PMID 12727804]; valproic acid [PMID 17292431, 19101580, 23179753, 25979313, 29154799]; vorinostat [PMID 27188386].
CAMK2G is in a complex with CEBPE; G3BP1.